Reaction: NADH + H(+) + Mycothione = 2 mycothiol + NAD(+)
Mass and charge balanced.

The same reaction in each source database:
- KEGG: 2 Mycothiol + NAD+ <=> Mycothione + NADH + H+

Names: mycothiol:NAD+ oxidoreductase; mycothione reductase
EC numbers: 1.8.1.15 (mycothione reductase)
Source identifiers: KEGG R05715
MetaNetX MNXR149283
